A compound

## Properties
- Formula: C18H12O6
- Exact mass: 324.0634
- Mol weight: 324.28

## Reactions
- 2 ATP + 2 3-(4-Hydroxyphenyl)pyruvate <=> 2 AMP + 2 Diphosphate + this compound (R13505, EC 6.4.1.10)
- ATP + 3-(4-Hydroxyphenyl)pyruvate + 3-(4-Hydroxyphenyl)pyruvoyl-[pcp] <=> AMP + Diphosphate + this compound + Peptidyl-carrier protein (R13507, EC 6.4.1.10)

## Pathways
- Tyrosine metabolism (map00350)

This compound is Atromentin.
KEGG compound C23042
Also called: 2,5-Dihydroxy-3,6-bis(4-hydroxyphenyl)-1,4-benzoquinone

## Cross-references
- CAS: 519-67-5
- PubChem: 513131693
